Pathway figure: Insulin-Like Growth Factor Pathway and the Thyroid
Paper: Insulin-Like Growth Factor Pathway and the Thyroid. Terry J. Smith. Front Endocrinol (Lausanne). 2021;12:653627. PMC8212127, F2
Possible Homo sapiens genes, matched automatically to the figure's text: IRS4, IRS1, IRS2, PI3, GRB2
Possible Mus musculus genes, matched automatically to the figure's text: Irs4, Irs1, Irs3, Irs2, Grb2, ras

Caption: Classical model of signaling through the IGF-IR. IGF-I ligation of IGF-IR most commonly results in canonical mitogen activated protein kinase (MAPK)/Ras-Raf-Erk and phosphatidylinositol-3-kinase/AKT/mTOR (PI3K/AKT) phosphorylation, critical to downstream signaling and the activation of targeted genes associated with IGF-I responses. Adapted from Worrall et al. Novel Mechanisms of Regulation of IGF-1R Action: Functional and Therapeutic Implications. Pediatr Endocrinol Rev. 2013 10:473-484.
